Stiripentol Drug Metabolism (PW132409)

Organism: Homo sapiens
Category: Metabolic

Summary:
Stiripentol is a drug that is not metabolized by the human body as determined by current research and biotransformer analysis. Stiripentol passes through the liver and is then excreted from the body mainly through the kidney.

Proteins:
Solute carrier organic anion transporter family member 1B1 (SLCO1B1, Q9Y6L6)

Compounds and other labels in the diagram:
Liver

References:
PMID 29126136